RHEA:16577: ATP adenylyltransferase

Enzyme classification: EC 2.7.7.53, ATP adenylyltransferase
Equation: ADP + ATP + H(+) = P(1),P(4)-bis(5'-adenosyl) tetraphosphate + phosphate
Left side:
- ADP [ADP(3−)]: CHEBI:456216; formula C10H12N5O10P2, charge -3; SMILES Nc1ncnc2c1ncn2[C@@H]1O[C@H](COP(=O)([O-])OP(=O)([O-])[O-])[C@@H](O)[C@H]1O
- ATP [ATP(4−)]: CHEBI:30616; formula C10H12N5O13P3, charge -4; SMILES Nc1ncnc2c1ncn2[C@@H]1O[C@H](COP(=O)([O-])OP(=O)([O-])OP(=O)([O-])[O-])[C@@H](O)[C@H]1O
- H(+) [hydron]: CHEBI:15378; formula H, charge 1; SMILES [H+]
Right side:
- P(1),P(4)-bis(5'-adenosyl) tetraphosphate [P1,P4-bis(5'-adenosyl) tetraphosphate(4−)]: CHEBI:58141; formula C20H24N10O19P4, charge -4; SMILES Nc1ncnc2c1ncn2[C@@H]1O[C@H](COP(=O)([O-])OP(=O)([O-])OP(=O)([O-])OP(=O)([O-])OC[C@H]2O[C@@H](n3cnc4c(N)ncnc43)[C@H](O)[C@@H]2O)[C@@H](O)[C@H]1O
- phosphate [hydrogenphosphate]: CHEBI:43474; formula HO4P, charge -2; SMILES O=P([O-])([O-])O
Reaction SMILES (left to right): NC1=NC=NC2=C1N=CN2[C@@H]1O[C@H](COP(=O)([O-])OP(=O)([O-])[O-])[C@@H](O)[C@H]1O.NC1=NC=NC2=C1N=CN2[C@@H]1O[C@H](COP(=O)([O-])OP(=O)([O-])OP(=O)([O-])[O-])[C@@H](O)[C@H]1O.[H+]>>NC1=NC=NC2=C1N=CN2[C@@H]1O[C@H](COP(=O)([O-])OP(=O)([O-])OP(=O)([O-])OP(=O)([O-])OC[C@H]2O[C@@H](N3C=NC4=C3N=CN=C4N)[C@H](O)[C@@H]2O)[C@@H](O)[C@H]1O.O=P([O-])([O-])O
Status: approved, chemically balanced.
Gene Ontology function: GO:0003877 ATP:ADP adenylyltransferase activity
Cross-references: MetaCyc ATP-ADENYLYLTRANSFERASE-RXN; KEGG R00126

Enzymes curated in Swiss-Prot (5 proteins, 4 organisms):
- Mycobacterium tuberculosis (strain ATCC 25618 / H37Rv): Rv2613c, AP-4-A phosphorylase (P9WMK9; experimental; PMID:21565198)
- Saccharomyces cerevisiae (strain ATCC 204508 / S288c) (Baker's yeast): APA1, Protein APA1 (P16550; experimental; PMID:2174863, PMID:2556364, PMID:2982863); APA2, Diadenosine 5',5'''-P1,P4-tetraphosphate phosphorylase 2 (P22108; experimental; PMID:2174863, PMID:2556364, PMID:2982863)
- Kluyveromyces lactis (strain ATCC 8585 / CBS 2359 / DSM 70799 / NBRC 1267 / NRRL Y-1140 / WM37) (Yeast) (Candida sphaerica): APA2, Diadenosine 5',5'''-P1,P4-tetraphosphate phosphorylase 2 (P49348; by similarity)
- Mycobacterium tuberculosis (strain CDC 1551 / Oshkosh): MT2688, AP-4-A phosphorylase (P9WMK8)

Literature: PMID:21565198, PMID:2982863
